A KEGG ortholog group

Functional classification:
  KEGG Orthology (KO) > Brite Hierarchies > Protein families: signaling and cellular processes > Antimicrobial resistance genes
  Antimicrobial resistance genes > Gene variants > Aminoglycoside resistance genes > Other acetyltransferases

Name of this ortholog: streptothricin acetyltransferase
KEGG ortholog K19063
Symbol: sat2
EC: 2.3.-.-

Cross-references:
  COG: COG0454 COG0456

References:
  Jacob J et al. Characterization of the sat4 gene encoding a streptothricin acetyltransferase in Campylobacter coli BE/G4. FEMS Microbiol Lett 120:13-7 (1994) PMID:8056285
